Caption: Role of beta-site amyloid precursor protein cleaving enzyme-1 (BACE1) in Alzheimer's disease onset.BACE1 is a major player in the amyloidogenic pathway. The enzyme catalyzes the cleavage of amyloid precursor protein (APP), generating the soluble amyloid precursor protein β (sAPPβ) and the membrane-bound C-terminal fragment (C99). The latter peptide is then cleaved by γ-secretase to form the amyloid β42 peptide fragment (Aβ42), which, in turn, can aggregate and form the senile plaques, i.e. key neuropathological hallmarks of Alzheimer's disease.
Paper: BACE1 role in Alzheimer's disease and other dementias: from the theory to the practice. Carlo Cervellati, et al. Neural Regen Res. 2021 Dec;16(12):2407-2408. PMC8374572, F1
Pathway figure: BACE1 role in Alzheimer's disease and other dementias: from the theory to the practice
